MNXR180433: Average MGDG Lipid

Reaction: UDP-alpha-D-galactose + 2 d + sn-glycerol 3-phosphate + H2O = Uracil Diphosphate + 2 CoA + MGDG + phosphate
Not balanced or not checked.
Compounds:
- UDP-alpha-D-galactose (MNXM1104754; chebi:66914), C15H22N2O17P2, charge -2, SMILES O=C1C=CN([C@@H]2O[C@H](COP(=O)([O-])OP(=O)([O-])O[C@H]3O[C@H](CO)[C@H](O)[C@H](O)[C@H]3O)[C@@H](O)[C@H]2O)C(=O)N1
- d (MNXM507442; seedM:cpd29957)
- sn-glycerol 3-phosphate (MNXM66; chebi:57597), C3H7O6P, charge -2, SMILES O=P([O-])([O-])OC[C@H](O)CO
- H2O (WATER; mnx:WATER), H2O, charge 0, SMILES [H]O[H]
- Uracil Diphosphate (MNXM722397; seedM:cpd30012)
- CoA (MNXM727276; chebi:57287), C21H32N7O16P3S, charge -4, SMILES CC(C)(COP(=O)([O-])OP(=O)([O-])OC[C@H]1O[C@@H](N2C=NC3=C2N=CN=C3N)[C@H](O)[C@@H]1OP(=O)([O-])[O-])[C@@H](O)C(=O)NCCC(=O)NCCS
- MGDG (MNXM741363; seedM:cpd12371), C11H16O10*2, charge 0, SMILES [*]C(=O)OC[C@H](CO[C@@H]1O[C@H](CO)[C@H](O)[C@H](O)[C@H]1O)OC([*])=O
- phosphate (MNXM9; chebi:43474), HO4P, charge -2, SMILES [H]OP(=O)([O-])[O-]
EC numbers: 2.3.1.15 (glycerol-3-phosphate 1-O-acyltransferase); 2.3.1.51 (1-acylglycerol-3-phosphate O-acyltransferase); 2.4.1.46 (monogalactosyldiacylglycerol synthase); 3.1.3.4 (phosphatidate phosphatase)

The same reaction in each source database:
- ModelSEED rxn33922 (Average MGDG Lipid; JM_Cre_220): H2O + UDP-galactose + Glycerol-3-phosphate + 2 d = Phosphate + 2 CoA + MGDG + Uracil Diphosphate
